EC 3.4.24.40: serralysin (BRENDA) (part 3 of 3)
Reaction: Preferential cleavage of bonds with hydrophobic residues in P1'

Zhang, L.; Conway, J.F.; Thibodeau, P.H. Calcium-induced folding and stabilization of the Pseudomonas aeruginosa alkaline protease (2012), J. Biol. Chem., 287, 4311-4322.
Organisms: Pseudomonas aeruginosa
Substrates and products: casein + H2O -> ?
Metals and ions: Ca2+ (calcium-regulated alkaline protease, role of Ca2+ in enzyme folding and activation: Ca2+binding induces RTX folding, which serves to chaperone the folding of the protease domain. Subsequent association of the RTX domain with an N-terminal alpha-helix stabilizes AP, Ca2+ regulates the RTX family of virulence factors, overview)
Function: evolution (the calcium-regulated alkaline protease is a member of the repeats in toxin, RTX, family of proteins); physiological function (the calcium-regulated alkaline protease is implicated in multiple modes of infection)
Variants: generation of a series of full-length and truncation mutants for structural and functional studies, overview. DELTAN-AP shows increased thermal sensitivity compared with the wild-type enzyme. At 42°C, protease activity decreases by 50%, and at 55°C, protease activity decreases by 90% when compared with the full-length AP in 2 mM Ca2+
Thermal stability: comparison of full-length and truncation mutants, DELTAN-AP shows increased thermal sensitivity compared with the wild-type enzyme. At 42°C, protease activity decreases by 50%, and at 55°C, protease activity decreases by 90% when compared with the full-length AP in 2 mM Ca2+
Cloning: expression of wild-type and mutant AP proteins and domains at high levels in inclusion bodies
Purification: recombinant refolded His-tagged wild-type and mutant AP proteins and domains from inclusion bodies by nickel affinity chromatography
Renaturation: recombinant His-tagged wild-type and mutant AP proteins and domains under denaturing conditions are refolded from inclusion bodies using either urea for RTX, or guanidine HCl for full-length and truncation mutants
Names used: calcium-regulated alkaline protease; Pseudomonas aeruginosa alkaline protease

Laarman, A.J.; Bardoel, B.W.; Ruyken, M.; Fernie, J.; Milder, F.J.; van Strijp, J.A.; Rooijakkers, S.H. Pseudomonas aeruginosa alkaline protease blocks complement activation via the classical and lectin pathways (2012), J. Immunol., 188, 386-393.
Organisms: Pseudomonas aeruginosa
Natural substrates and products: human complement component C1 + H2O -> ?; human complement component C2 + H2O -> ?
Function: physiological function (the alkaline protease AprA is associated with bacterial virulence and interferes with complement-mediated lysis of erythrocytes and complement activation. AprA potently blocks phagocytosis and killing of Pseudomonas by human neutrophils. AprA inhibits opsonization of bacteria with C3b and the formation of the chemotactic agent C5a. AprA specifically blocks C3b deposition via the classical and lectin pathways, whereas the alternative pathway is not affected. AprA degrades both human C1s and C2, and the mechanism of action for complement inhibition is cleavage of C2, overview)
Names used: AprA; Pseudomonas aeruginosa alkaline protease

Singh, S.; Singh, S.; Tripathi, V.; Khare, S.; Garg, S. Comparative one-factor-at-a-time, response surface (statistical) and bench-scale bioreactor level optimization of thermoalkaline protease production from a psychrotrophic Pseudomonas putida SKG-1 isolate (2011), Microb. Cell Fact., 10, 114.
Organisms: Pseudomonas putida, Pseudomonas putida SKG-1
Protein: MTCC 10510 [Pseudomonas putida, Pseudomonas putida SKG-1]
Localisation: extracellular (the enzyme is secreted) [Pseudomonas putida]
Source tissue: cell culture (optimization of fermentation production of a solvent stable thermoalkaline protease by a psychrotrophic Pseudomonas putida isolate, overview. Optimized to 1.0% glucose w/v, 2.0% gelatin, 0.5% yeast extract, and 0.01% w/v Mg2+ at pH 9.0, 25°C and 200 rpm, agitation and aeration processes are important variables, detailed overview) [Pseudomonas putida]
Names used: thermoalkaline protease [Pseudomonas putida]

Shanks, R.; Stella, N.; Hunt, K.; Brothers, K.; Zhang, L.; Thibodeau, P. Identification of SlpB, a cytotoxic protease from Serratia marcescens (2015), Infect. Immun., 83, 2907-2916.
Organisms: Serratia marcescens, Serratia marcescens PIC3611
Metals and ions: Ca2+ (dependent on) [Serratia marcescens]
Inhibitors (-): alkaline protease inhibitor [Serratia marcescens]
Function: malfunction (strain K904 with deletion of both prtS and slpB genes is defective in secreted protease activity and cytotoxicity to human cell lines) [Serratia marcescens]; physiological function (the enzyme exhibits cytotoxicity to airway and ocular cell lines in vitro) [Serratia marcescens]
Expression: up-regulated (secretion of SlpB requires type I secretion protein LipD) [Serratia marcescens]
Cloning: expressed in Escherichia coli [Serratia marcescens]
Names used: SlpB [Serratia marcescens]

Lakshmi Bhargavi, P.; Prakasham, R. A fibrinolytic, alkaline and thermostable metalloprotease from the newly isolated Serratia sp RSPB11 (2013), Int. J. Biol. Macromol., 61, 479-486.
Organisms: Serratia marcescens, Serratia marcescens RSPB11
Natural substrates and products: Fibrin + H2O -> ? [Serratia marcescens, Serratia marcescens RSPB11]; Fibrinogen + H2O -> ? (the enzyme hydrolyzes the Aalpha chain in 1 min, the Bbeta chain in 5 min, and the gamma chain in more than 1 h) [Serratia marcescens, Serratia marcescens RSPB11]; the enzyme does not degrade urokinase, streptokinase, and tissue plasminogen activator [Serratia marcescens, Serratia marcescens RSPB11]
Substrates and products: casein + H2O -> ? (Km of 1.261 mg/ml for casein) [Serratia marcescens, Serratia marcescens RSPB11]
Metals and ions: Co2+ (120.1% activity at 5 mM) [Serratia marcescens]; not influenced by Ba2+, Ca2+, Cu2+, K+, Mg2+, Na+, and Ni2+ [Serratia marcescens]; Zn2+ (114.02% activity at 5 mM) [Serratia marcescens]
Inhibitors (-): EDTA (strong inhibition with 2.6% residual activity at 10 mM, enzyme activity can be regained by the addition of Co2+, Cu2+, Fe2+, Mg2+, and Zn2+ ions after chelation of ions with EDTA) [Serratia marcescens]; Fe2+ (68.66% residual activity at 5 mM) [Serratia marcescens]; not inhibited by iodoacetic acid and phenylmethylsulfonyl fluoride [Serratia marcescens]; Phenanthroline (strong inhibition with 4.65% residual activity at 10 mM) [Serratia marcescens]; Sn2+ (59.07% residual activity at 5 mM) [Serratia marcescens]
Specific activity: the crude enzyme shows specific activity of 814.7 units/mg, the 15.2fold purified enzyme shows specific activity of 12365.9 units/mg. One unit of proteolytic enzyme activity is defined as the amount of enzyme that liberates 0.001 mg tyrosine per ml per minute from casein, at pH 7.5 and 37°C [Serratia marcescens]
Subunits: x * 50000, SDS-PAGE [Serratia marcescens]
Molecular weight: 50000 Da (x * 50000, SDS-PAGE) [Serratia marcescens]
pH optimum: 9 [Serratia marcescens]
pH range: 7-11 (more than 50% activity between pH 7.0 and 11.0) [Serratia marcescens]
Temperature optimum: 37 °C [Serratia marcescens]
Temperature range: 30-50 °C (more than 50% activity between 30 and 50°C) [Serratia marcescens]
pH stability: 6-10 (the enzyme shows more than 50% activity at pH 6.0-10.0 after 1 h incubation time, while residual activities ranging from 43.20-8.30% are observed at higher pH (11.0-12.0) and lower pH (4.0-5.0) values) [Serratia marcescens]
Thermal stability: 4-70 °C (after 1 h of incubation, the enzyme shows 100% activity between 4 and 37°C, 95% activity at 40°C, 85% activity at 50°C, 65% activity at 60°C, and 50% activity at 70°C) [Serratia marcescens]
Purification: ammonium sulfate precipitation, DEAE-cellulose column chromatography, and Sephadex G-75 gel filtration [Serratia marcescens]
Names used: Serratia marcescens metalloproteinase [Serratia marcescens]; SlpB [Serratia marcescens]

Ertan, H.; Cassel, C.; Verma, A.; Poljak, A.; Charlton, T.; Aldrich-Wright, J.; Omar, S.; Siddiqui, K.; Cavicchioli, R. A new broad specificity alkaline metalloprotease from a Pseudomonas sp. isolated from refrigerated milk: Role of calcium in improving enzyme productivity (2015), J. Mol. Catal. B, 113, 1-8.
Organisms: Pseudomonas sp., Pseudomonas sp. RC
Substrates and products: azocasein + H2O -> ? [Pseudomonas sp., Pseudomonas sp. RC]; Bovine serum albumin + H2O -> ? (the enzyme cleaves 61 unique sequence pairs of bovine serum albumin involving all 20 amino acids) [Pseudomonas sp., Pseudomonas sp. RC]
Metals and ions: Ca2+ (Ca2+ leads to an increase in protease productivity by 300%) [Pseudomonas sp.]
kcat: 0.045 s-1 for azocasein (at pH 6.5 and 25°C) [Pseudomonas sp.]
pH optimum: 6.5 [Pseudomonas sp.]
pH range: 5.2-8.8 (more than 90% of maximal activity between pH 6.0 and 8.8, 44% activity at pH 5.2) [Pseudomonas sp.]
Temperature optimum: 36 °C [Pseudomonas sp.]
Thermal stability: 42-48 °C (the enzyme shows a half-life of 4.9 min, 3.4 min, 2.2 min, and 1.2 min at 42°C, 44°C, 46°C, and 48°C, respectively) [Pseudomonas sp.]
Purification: ammonium sulfate precipitation, anion exchange column chromatography, and gel filtration [Pseudomonas sp.]
Names used: AMP-P [Pseudomonas sp.]

Merheb-Dini, C.; Cabral, H.; Leite, R.S.; Zanphorlin, L.M.; Okamoto, D.N.; Rodriguez, G.O.; Juliano, L.; Arantes, E.C.; Gomes, E.; da Silva, R. Biochemical and functional characterization of a metalloprotease from the thermophilic fungus Thermoascus aurantiacus (2009), J. Agric. Food Chem., 57, 9210-9217 .
Organisms: Thermoascus aurantiacus
Substrates and products: 2-aminobenzoyl-KLCSSKQ-N-(2,4-dinitrophenyl)ethylenediamine + H2O -> 2-aminobenzoyl-KLC + SSKQ-N-(2,4-dinitrophenyl)ethylenediamine; 2-aminobenzoyl-KLKSSKQ-N-(2,4-dinitrophenyl)ethylenediamine + H2O -> 2-aminobenzoyl-KLK + SSKQ-N-(2,4-dinitrophenyl)ethylenediamine; 2-aminobenzoyl-KLRSSKQ-N-(2,4-dinitrophenyl)ethylenediamine + H2O -> 2-aminobenzoyl-KLR + SSKQ-N-(2,4-dinitrophenyl)ethylenediamine; azocasein + H2O -> ?; casein + H2O -> ?; enzyme prefers Arg in subsite P1
Metals and ions: Fe2+ (10 mM, 197% of initial activity)
Inhibitors (-): Ca2+ (10 mM, 90% residual activity); Cu2+ (10 mM, 58% residual activity); EDTA (10 mM, 3% residual activity); Hg2+ (10 mM, 5.5% residual activity); iodoacetamide (10 mM, 96% residual activity); Mg2+ (10 mM, 93% residual activity); phenylmethylsulfonyl fluoride (10 mM, 97% residual activity)
KM: 0.012 mM for 2-aminobenzoyl-KLCSSKQ-N-(2,4-dinitrophenyl)ethylenediamine (pH 5.5, 55°C); 0.013 mM for 2-aminobenzoyl-KLKSSKQ-N-(2,4-dinitrophenyl)ethylenediamine (pH 5.5, 55°C); 0.0173 mM for 2-aminobenzoyl-KLRSSKQ-N-(2,4-dinitrophenyl)ethylenediamine (pH 5.5, 55°C); 0.024 mM for casein (pH 5.5, 55°C); 0.144 mM for azocasein (pH 5.5, 55°C)
kcat: 0.15 s-1 for 2-aminobenzoyl-KLCSSKQ-N-(2,4-dinitrophenyl)ethylenediamine (pH 5.5, 55°C); 0.19 s-1 for 2-aminobenzoyl-KLKSSKQ-N-(2,4-dinitrophenyl)ethylenediamine (pH 5.5, 55°C); 0.52 s-1 for 2-aminobenzoyl-KLRSSKQ-N-(2,4-dinitrophenyl)ethylenediamine (pH 5.5, 55°C)
kcat/KM: 2.5 mM-1 s-1 for azocasein (pH 5.5, 55°C); 12.1 mM-1 s-1 for casein (pH 5.5, 55°C); 12.7 mM-1 s-1 for 2-aminobenzoyl-KLCSSKQ-N-(2,4-dinitrophenyl)ethylenediamine (pH 5.5, 55°C); 14.9 mM-1 s-1 for 2-aminobenzoyl-KLKSSKQ-N-(2,4-dinitrophenyl)ethylenediamine (pH 5.5, 55°C); 30.1 mM-1 s-1 for 2-aminobenzoyl-KLRSSKQ-N-(2,4-dinitrophenyl)ethylenediamine (pH 5.5, 55°C)
Specific activity: 2310 µmol/min/mg (pH 5.5, 55°C)
Localisation: extracellular
Subunits: x * 24500, SDS-PAGE
pH optimum: 5.5 (substrates casein and azocasein); 10.5 (substrate casein)
Temperature optimum: 75 °C
Thermal stability: 65 °C (4 h, 70% residual activity); 75 °C (2 h, 30% residual activity)

Bersanetti, P.A.; Park, H.; Bae, K.S.; Son, K.; Shin, D.; Hirata, I.Y.; Juliano, M.A.; Carmona, A.K.; Juliano, L. Characterization of arazyme, an exocellular metalloprotease isolated from Serratia proteamaculans culture medium (2005), Enzyme Microb. Technol., 37, 574-581 .
Organisms: Serratia proteamaculans
Protein: formerly Aranicola proteolyticus, symbiotic bacterium of spider Nephila clavata
Substrates and products: Abz-LGMISLMKRPPGFSPFRSSRI-NH2 + H2O -> ? (peptide corresponds to fragment L373-I393 of human kininogen, cleavage of Arg-Ser, Gly-Phe and Lys-Arg bond); azocasein + H2O -> ?; S1 subsite has a broad specificity, being Gly the preferred amino acid followed by positively charged residues Arg and His. S2 and S1' subsites accomodate better hydrophilic residues with aliphatic or aromatic side chains like Leu or Phe; o-aminobenzoyl-KDRFSKQ-(N-(2,4-dinitrophenyl)-ethylenediamine + H2O -> o-aminobenzoyl-KDR + FSKQ-(N-(2,4-dinitrophenyl)-ethylenediamine; o-aminobenzoyl-KDRFSKQ-(N-(2,4-dinitrophenyl)-ethylenediamine) + H2O -> o-aminobenzoyl-KDR + FSKQ-(N-(2,4-dinitrophenyl)-ethylenediamine); o-aminobenzoyl-KFRFSKQ-(N-(2,4-dinitrophenyl)-ethylenediamine) + H2O -> o-aminobenzoyl-KFR + FSKQ-(N-(2,4-dinitrophenyl)-ethylenediamine); o-aminobenzoyl-KGRFSKQ-(N-(2,4-dinitrophenyl)-ethylenediamine) + H2O -> o-aminobenzoyl-KGR + FSKQ-(N-(2,4-dinitrophenyl)-ethylenediamine); o-aminobenzoyl-KHRFSKQ-(N-(2,4-dinitrophenyl)-ethylenediamine) + H2O -> o-aminobenzoyl-KHR + FSKQ-(N-(2,4-dinitrophenyl)-ethylenediamine); o-aminobenzoyl-KLAFSKQ-(N-(2,4-dinitrophenyl)-ethylenediamine) + H2O -> o-aminobenzoyl-KLA + FSKQ-(N-(2,4-dinitrophenyl)-ethylenediamine); o-aminobenzoyl-KLDFSKQ-(N-(2,4-dinitrophenyl)-ethylenediamine) + H2O -> o-aminobenzoyl-KLD + FSKQ-(N-(2,4-dinitrophenyl)-ethylenediamine); o-aminobenzoyl-KLEFSKQ-(N-(2,4-dinitrophenyl)-ethylenediamine) + H2O -> o-aminobenzoyl-KLE + FSKQ-(N-(2,4-dinitrophenyl)-ethylenediamine); o-aminobenzoyl-KLFFSKQ-(N-(2,4-dinitrophenyl)-ethylenediamine) + H2O -> o-aminobenzoyl-KLF + FSKQ-(N-(2,4-dinitrophenyl)-ethylenediamine); o-aminobenzoyl-KLGFSKQ-(N-(2,4-dinitrophenyl)-ethylenediamine) + H2O -> o-aminobenzoyl-KLG + FSKQ-(N-(2,4-dinitrophenyl)-ethylenediamine); o-aminobenzoyl-KLHFSKQ-(N-(2,4-dinitrophenyl)-ethylenediamine) + H2O -> o-aminobenzoyl-KLH + FSKQ-(N-(2,4-dinitrophenyl)-ethylenediamine); o-aminobenzoyl-KLKFSKQ-(N-(2,4-dinitrophenyl)-ethylenediamine) + H2O -> o-aminobenzoyl-KLK + FSKQ-(N-(2,4-dinitrophenyl)-ethylenediamine); o-aminobenzoyl-KLLFSKQ-(N-(2,4-dinitrophenyl)-ethylenediamine) + H2O -> o-aminobenzoyl-KLL + FSKQ-(N-(2,4-dinitrophenyl)-ethylenediamine); o-aminobenzoyl-KLMFSKQ-(N-(2,4-dinitrophenyl)-ethylenediamine) + H2O -> o-aminobenzoyl-KLM + FSKQ-(N-(2,4-dinitrophenyl)-ethylenediamine); o-aminobenzoyl-KLNFSKQ-(N-(2,4-dinitrophenyl)-ethylenediamine) + H2O -> o-aminobenzoyl-KLN + FSKQ-(N-(2,4-dinitrophenyl)-ethylenediamine); o-aminobenzoyl-KLPFSKQ-(N-(2,4-dinitrophenyl)-ethylenediamine) + H2O -> o-aminobenzoyl-KLP + FSKQ-(N-(2,4-dinitrophenyl)-ethylenediamine); o-aminobenzoyl-KLQFSKQ-(N-(2,4-dinitrophenyl)-ethylenediamine) + H2O -> o-aminobenzoyl-KLQ + FSKQ-(N-(2,4-dinitrophenyl)-ethylenediamine); o-aminobenzoyl-KLRASKQ-(N-(2,4-dinitrophenyl)-ethylenediamine) + H2O -> o-aminobenzoyl-KLR + ASKQ-(N-(2,4-dinitrophenyl)-ethylenediamine); o-aminobenzoyl-KLRDSKQ-(N-(2,4-dinitrophenyl)-ethylenediamine) + H2O -> o-aminobenzoyl-KLR + DSKQ-(N-(2,4-dinitrophenyl)-ethylenediamine); o-aminobenzoyl-KLRFSKQ-(N-(2,4-dinitrophenyl)-ethylenediamine) + H2O -> o-aminobenzoyl-KLR + FSKQ-(N-(2,4-dinitrophenyl)-ethylenediamine); o-aminobenzoyl-KLRLSKQ-(N-(2,4-dinitrophenyl)-ethylenediamine) + H2O -> o-aminobenzoyl-KLR + LSKQ-(N-(2,4-dinitrophenyl)-ethylenediamine); o-aminobenzoyl-KLRNSKQ-(N-(2,4-dinitrophenyl)-ethylenediamine) + H2O -> o-aminobenzoyl-KLR + NSKQ-(N-(2,4-dinitrophenyl)-ethylenediamine); o-aminobenzoyl-KLRRSKQ-(N-(2,4-dinitrophenyl)-ethylenediamine) + H2O -> o-aminobenzoyl-KLR + RSKQ-(N-(2,4-dinitrophenyl)-ethylenediamine); o-aminobenzoyl-KLRSSKQ-(N-(2,4-dinitrophenyl)-ethylenediamine) + H2O -> o-aminobenzoyl-KLR + SSKQ-(N-(2,4-dinitrophenyl)-ethylenediamine; o-aminobenzoyl-KLSFSKQ-(N-(2,4-dinitrophenyl)-ethylenediamine) + H2O -> o-aminobenzoyl-KLS + FSKQ-(N-(2,4-dinitrophenyl)-ethylenediamine); o-aminobenzoyl-KLTFSKQ-(N-(2,4-dinitrophenyl)-ethylenediamine) + H2O -> o-aminobenzoyl-KLT + FSKQ-(N-(2,4-dinitrophenyl)-ethylenediamine)
Substrates and products: o-aminobenzoyl-KLWFSKQ-(N-(2,4-dinitrophenyl)-ethylenediamine) + H2O -> o-aminobenzoyl-KLW + FSKQ-(N-(2,4-dinitrophenyl)-ethylenediamine); o-aminobenzoyl-KLYFSKQ-(N-(2,4-dinitrophenyl)-ethylenediamine) + H2O -> o-aminobenzoyl-KLY + FSKQ-(N-(2,4-dinitrophenyl)-ethylenediamine); o-aminobenzoyl-KNRFSKQ-(N-(2,4-dinitrophenyl)-ethylenediamine) + H2O -> o-aminobenzoyl-KNR + FSKQ-(N-(2,4-dinitrophenyl)-ethylenediamine); o-aminobenzoyl-KQRFSKQ-(N-(2,4-dinitrophenyl)-ethylenediamine) + H2O -> o-aminobenzoyl-KQR + FSKQ-(N-(2,4-dinitrophenyl)-ethylenediamine); o-aminobenzoyl-KRRFSKQ-(N-(2,4-dinitrophenyl)-ethylenediamine) + H2O -> o-aminobenzoyl-KRR + FSKQ-(N-(2,4-dinitrophenyl)-ethylenediamine); o-aminobenzoyl-KSRFSKQ-(N-(2,4-dinitrophenyl)-ethylenediamine) + H2O -> o-aminobenzoyl-KSR + FSKQ-(N-(2,4-dinitrophenyl)-ethylenediamine)
Inhibitors (-): captopril (0.001 mM, 82% residual activity); E-64 (0.0056 mM, 91% residual activity); EDTA (10 mM, 42% residual activity); iodoacetamide (0.1 mM, 72% residual activity); not inhibitory: pepstatin (0.0015 mM), tosyllysyl chloromethyl ketone (0.05 mM), tosylphenylalanyl chloromethyl ketone (0.05 mM), tiorphan (0.004 mM), Triton X-100 and Tween up to 0.1% (v/v); NaCl (inhibitory effect depends on substrate); o-phenanthroline (2 mM, no residual activity); p-hydroxymercuribenzoate (0.002 mM, 71% residual activity); phenylmethylsulfonyl fluoride (0.5 mM, 81% residual activity)
KM: 0.00021 mM for o-aminobenzoyl-KLYFSKQ-(N-(2,4-dinitrophenyl)-ethylenediamine) (pH 8.0, 37°C); 0.00056 mM for o-aminobenzoyl-KLWFSKQ-(N-(2,4-dinitrophenyl)-ethylenediamine) (pH 8.0, 37°C); 0.0007 mM for o-aminobenzoyl-KHRFSKQ-(N-(2,4-dinitrophenyl)-ethylenediamine) (pH 8.0, 37°C); 0.00076 mM for o-aminobenzoyl-KLHFSKQ-(N-(2,4-dinitrophenyl)-ethylenediamine) (pH 8.0, 37°C); 0.00082 mM for o-aminobenzoyl-KLRFSKQ-(N-(2,4-dinitrophenyl)-ethylenediamine) (pH 8.0, 37°C); 0.00087 mM for o-aminobenzoyl-KLAFSKQ-(N-(2,4-dinitrophenyl)-ethylenediamine) (pH 8.0, 37°C); 0.00087 mM for o-aminobenzoyl-KLLFSKQ-(N-(2,4-dinitrophenyl)-ethylenediamine) (pH 8.0, 37°C); 0.00096 mM for o-aminobenzoyl-KFRFSKQ-(N-(2,4-dinitrophenyl)-ethylenediamine) (pH 8.0, 37°C); 0.00115 mM for o-aminobenzoyl-KQRFSKQ-(N-(2,4-dinitrophenyl)-ethylenediamine) (pH 8.0, 37°C); 0.00133 mM for o-aminobenzoyl-KLQFSKQ-(N-(2,4-dinitrophenyl)-ethylenediamine) (pH 8.0, 37°C); 0.00137 mM for o-aminobenzoyl-KLRSSKQ-(N-(2,4-dinitrophenyl)-ethylenediamine) (pH 8.0, 37°C); 0.00143 mM for o-aminobenzoyl-KRRFSKQ-(N-(2,4-dinitrophenyl)-ethylenediamine) (pH 8.0, 37°C); 0.00144 mM for o-aminobenzoyl-KLKFSKQ-(N-(2,4-dinitrophenyl)-ethylenediamine) (pH 8.0, 37°C); 0.00157 mM for o-aminobenzoyl-KSRFSKQ-(N-(2,4-dinitrophenyl)-ethylenediamine) (pH 8.0, 37°C); 0.0018 mM for o-aminobenzoyl-KLRASKQ-(N-(2,4-dinitrophenyl)-ethylenediamine) (pH 8.0, 37°C); 0.00198 mM for o-aminobenzoyl-KNRFSKQ-(N-(2,4-dinitrophenyl)-ethylenediamine) (pH 8.0, 37°C); 0.002 mM for o-aminobenzoyl-KLFFSKQ-(N-(2,4-dinitrophenyl)-ethylenediamine) (pH 8.0, 37°C); 0.00208 mM for o-aminobenzoyl-KLRRSKQ-(N-(2,4-dinitrophenyl)-ethylenediamine) (pH 8.0, 37°C); 0.0022 mM for o-aminobenzoyl-KLTFSKQ-(N-(2,4-dinitrophenyl)-ethylenediamine) (pH 8.0, 37°C); 0.0026 mM for o-aminobenzoyl-KLGFSKQ-(N-(2,4-dinitrophenyl)-ethylenediamine) (pH 8.0, 37°C); 0.00261 mM for o-aminobenzoyl-KLNFSKQ-(N-(2,4-dinitrophenyl)-ethylenediamine) (pH 8.0, 37°C); 0.0027 mM for o-aminobenzoyl-KGRFSKQ-(N-(2,4-dinitrophenyl)-ethylenediamine) (pH 8.0, 37°C); 0.00276 mM for o-aminobenzoyl-KLMFSKQ-(N-(2,4-dinitrophenyl)-ethylenediamine) (pH 8.0, 37°C); 0.00292 mM for o-aminobenzoyl-KLRNSKQ-(N-(2,4-dinitrophenyl)-ethylenediamine) (pH 8.0, 37°C); 0.00303 mM for o-aminobenzoyl-KLSFSKQ-(N-(2,4-dinitrophenyl)-ethylenediamine) (pH 8.0, 37°C); 0.00308 mM for o-aminobenzoyl-KDRFSKQ-(N-(2,4-dinitrophenyl)-ethylenediamine) (pH 8.0, 37°C); 0.0049 mM for o-aminobenzoyl-KLDFSKQ-(N-(2,4-dinitrophenyl)-ethylenediamine) (pH 8.0, 37°C); 0.00498 mM for o-aminobenzoyl-KLRLSKQ-(N-(2,4-dinitrophenyl)-ethylenediamine) (pH 8.0, 37°C); 0.00582 mM for o-aminobenzoyl-KLRDSKQ-(N-(2,4-dinitrophenyl)-ethylenediamine) (pH 8.0, 37°C); 0.00783 mM for o-aminobenzoyl-KLEFSKQ-(N-(2,4-dinitrophenyl)-ethylenediamine) (pH 8.0, 37°C); 0.0086 mM for o-aminobenzoyl-KLPFSKQ-(N-(2,4-dinitrophenyl)-ethylenediamine) (pH 8.0, 37°C)
kcat: 0.57 s-1 for o-aminobenzoyl-KLRDSKQ-(N-(2,4-dinitrophenyl)-ethylenediamine) (pH 8.0, 37°C); 1.3 s-1 for o-aminobenzoyl-KDRFSKQ-(N-(2,4-dinitrophenyl)-ethylenediamine) (pH 8.0, 37°C); 2.2 s-1 for o-aminobenzoyl-KLTFSKQ-(N-(2,4-dinitrophenyl)-ethylenediamine) (pH 8.0, 37°C); 2.82 s-1 for o-aminobenzoyl-KLRRSKQ-(N-(2,4-dinitrophenyl)-ethylenediamine) (pH 8.0, 37°C); 5 s-1 for o-aminobenzoyl-KLYFSKQ-(N-(2,4-dinitrophenyl)-ethylenediamine) (pH 8.0, 37°C); 6.3 s-1 for o-aminobenzoyl-KLPFSKQ-(N-(2,4-dinitrophenyl)-ethylenediamine) (pH 8.0, 37°C); 6.7 s-1 for o-aminobenzoyl-KLWFSKQ-(N-(2,4-dinitrophenyl)-ethylenediamine) (pH 8.0, 37°C); 7.92 s-1 for o-aminobenzoyl-KRRFSKQ-(N-(2,4-dinitrophenyl)-ethylenediamine) (pH 8.0, 37°C); 9.52 s-1 for o-aminobenzoyl-KGRFSKQ-(N-(2,4-dinitrophenyl)-ethylenediamine) (pH 8.0, 37°C); 10.8 s-1 for o-aminobenzoyl-KLLFSKQ-(N-(2,4-dinitrophenyl)-ethylenediamine) (pH 8.0, 37°C); 13 s-1 for o-aminobenzoyl-KLDFSKQ-(N-(2,4-dinitrophenyl)-ethylenediamine) (pH 8.0, 37°C); 14.43 s-1 for o-aminobenzoyl-KSRFSKQ-(N-(2,4-dinitrophenyl)-ethylenediamine) (pH 8.0, 37°C); 17 s-1 for o-aminobenzoyl-KLNFSKQ-(N-(2,4-dinitrophenyl)-ethylenediamine) (pH 8.0, 37°C); 20.67 s-1 for o-aminobenzoyl-KFRFSKQ-(N-(2,4-dinitrophenyl)-ethylenediamine) (pH 8.0, 37°C); 21.9 s-1 for o-aminobenzoyl-KLKFSKQ-(N-(2,4-dinitrophenyl)-ethylenediamine) (pH 8.0, 37°C); 22 s-1 for o-aminobenzoyl-KLEFSKQ-(N-(2,4-dinitrophenyl)-ethylenediamine) (pH 8.0, 37°C); 24.4 s-1 for o-aminobenzoyl-KLQFSKQ-(N-(2,4-dinitrophenyl)-ethylenediamine) (pH 8.0, 37°C); 28.19 s-1 for o-aminobenzoyl-KNRFSKQ-(N-(2,4-dinitrophenyl)-ethylenediamine) (pH 8.0, 37°C); 29.2 s-1 for o-aminobenzoyl-KLAFSKQ-(N-(2,4-dinitrophenyl)-ethylenediamine) (pH 8.0, 37°C); 29.9 s-1 for o-aminobenzoyl-KLHFSKQ-(N-(2,4-dinitrophenyl)-ethylenediamine) (pH 8.0, 37°C); 32.5 s-1 for o-aminobenzoyl-KHRFSKQ-(N-(2,4-dinitrophenyl)-ethylenediamine) (pH 8.0, 37°C); 33.4 s-1 for o-aminobenzoyl-KLRFSKQ-(N-(2,4-dinitrophenyl)-ethylenediamine) (pH 8.0, 37°C); 35.07 s-1 for o-aminobenzoyl-KLRSSKQ-(N-(2,4-dinitrophenyl)-ethylenediamine) (pH 8.0, 37°C); 40.41 s-1 for o-aminobenzoyl-KQRFSKQ-(N-(2,4-dinitrophenyl)-ethylenediamine) (pH 8.0, 37°C); 44.2 s-1 for o-aminobenzoyl-KLFFSKQ-(N-(2,4-dinitrophenyl)-ethylenediamine) (pH 8.0, 37°C); 52.17 s-1 for o-aminobenzoyl-KLRNSKQ-(N-(2,4-dinitrophenyl)-ethylenediamine) (pH 8.0, 37°C); 63.2 s-1 for o-aminobenzoyl-KLSFSKQ-(N-(2,4-dinitrophenyl)-ethylenediamine) (pH 8.0, 37°C); 70.1 s-1 for o-aminobenzoyl-KLMFSKQ-(N-(2,4-dinitrophenyl)-ethylenediamine) (pH 8.0, 37°C); 74.15 s-1 for o-aminobenzoyl-KLRASKQ-(N-(2,4-dinitrophenyl)-ethylenediamine) (pH 8.0, 37°C); 89.61 s-1 for o-aminobenzoyl-KLRLSKQ-(N-(2,4-dinitrophenyl)-ethylenediamine) (pH 8.0, 37°C); 109.2 s-1 for o-aminobenzoyl-KLGFSKQ-(N-(2,4-dinitrophenyl)-ethylenediamine) (pH 8.0, 37°C)
kcat/KM: 100 mM-1 s-1 for o-aminobenzoyl-KLRDSKQ-(N-(2,4-dinitrophenyl)-ethylenediamine) (pH 8.0, 37°C); 410 mM-1 s-1 for o-aminobenzoyl-KDRFSKQ-(N-(2,4-dinitrophenyl)-ethylenediamine) (pH 8.0, 37°C); 700 mM-1 s-1 for o-aminobenzoyl-KLPFSKQ-(N-(2,4-dinitrophenyl)-ethylenediamine) (pH 8.0, 37°C); 1000 mM-1 s-1 for o-aminobenzoyl-KLTFSKQ-(N-(2,4-dinitrophenyl)-ethylenediamine) (pH 8.0, 37°C); 1356 mM-1 s-1 for o-aminobenzoyl-KLRRSKQ-(N-(2,4-dinitrophenyl)-ethylenediamine) (pH 8.0, 37°C); 2700 mM-1 s-1 for o-aminobenzoyl-KLDFSKQ-(N-(2,4-dinitrophenyl)-ethylenediamine) (pH 8.0, 37°C); 2800 mM-1 s-1 for o-aminobenzoyl-KLEFSKQ-(N-(2,4-dinitrophenyl)-ethylenediamine) (pH 8.0, 37°C); 3530 mM-1 s-1 for o-aminobenzoyl-KGRFSKQ-(N-(2,4-dinitrophenyl)-ethylenediamine) (pH 8.0, 37°C); 5538 mM-1 s-1 for o-aminobenzoyl-KRRFSKQ-(N-(2,4-dinitrophenyl)-ethylenediamine) (pH 8.0, 37°C); 6500 mM-1 s-1 for o-aminobenzoyl-KLNFSKQ-(N-(2,4-dinitrophenyl)-ethylenediamine) (pH 8.0, 37°C); 9180 mM-1 s-1 for o-aminobenzoyl-KSRFSKQ-(N-(2,4-dinitrophenyl)-ethylenediamine) (pH 8.0, 37°C); 11900 mM-1 s-1 for o-aminobenzoyl-KLWFSKQ-(N-(2,4-dinitrophenyl)-ethylenediamine) (pH 8.0, 37°C); 12400 mM-1 s-1 for o-aminobenzoyl-KLLFSKQ-(N-(2,4-dinitrophenyl)-ethylenediamine) (pH 8.0, 37°C); 14230 mM-1 s-1 for o-aminobenzoyl-KNRFSKQ-(N-(2,4-dinitrophenyl)-ethylenediamine) (pH 8.0, 37°C); 15200 mM-1 s-1 for o-aminobenzoyl-KLKFSKQ-(N-(2,4-dinitrophenyl)-ethylenediamine) (pH 8.0, 37°C); 17870 mM-1 s-1 for o-aminobenzoyl-KLRNSKQ-(N-(2,4-dinitrophenyl)-ethylenediamine) (pH 8.0, 37°C); 17990 mM-1 s-1 for o-aminobenzoyl-KLRLSKQ-(N-(2,4-dinitrophenyl)-ethylenediamine) (pH 8.0, 37°C); 18300 mM-1 s-1 for o-aminobenzoyl-KLQFSKQ-(N-(2,4-dinitrophenyl)-ethylenediamine) (pH 8.0, 37°C); 20800 mM-1 s-1 for o-aminobenzoyl-KLSFSKQ-(N-(2,4-dinitrophenyl)-ethylenediamine) (pH 8.0, 37°C); 21530 mM-1 s-1 for o-aminobenzoyl-KFRFSKQ-(N-(2,4-dinitrophenyl)-ethylenediamine) (pH 8.0, 37°C); 22100 mM-1 s-1 for o-aminobenzoyl-KLFFSKQ-(N-(2,4-dinitrophenyl)-ethylenediamine) (pH 8.0, 37°C); 23600 mM-1 s-1 for o-aminobenzoyl-KLYFSKQ-(N-(2,4-dinitrophenyl)-ethylenediamine) (pH 8.0, 37°C); 25400 mM-1 s-1 for o-aminobenzoyl-KLMFSKQ-(N-(2,4-dinitrophenyl)-ethylenediamine) (pH 8.0, 37°C); 25600 mM-1 s-1 for o-aminobenzoyl-KLRSSKQ-(N-(2,4-dinitrophenyl)-ethylenediamine) (pH 8.0, 37°C); 33400 mM-1 s-1 for o-aminobenzoyl-KLAFSKQ-(N-(2,4-dinitrophenyl)-ethylenediamine) (pH 8.0, 37°C); 35010 mM-1 s-1 for o-aminobenzoyl-KQRFSKQ-(N-(2,4-dinitrophenyl)-ethylenediamine) (pH 8.0, 37°C); 39200 mM-1 s-1 for o-aminobenzoyl-KLHFSKQ-(N-(2,4-dinitrophenyl)-ethylenediamine) (pH 8.0, 37°C); 40700 mM-1 s-1 for o-aminobenzoyl-KLRFSKQ-(N-(2,4-dinitrophenyl)-ethylenediamine) (pH 8.0, 37°C); 41190 mM-1 s-1 for o-aminobenzoyl-KLRASKQ-(N-(2,4-dinitrophenyl)-ethylenediamine) (pH 8.0, 37°C); 46580 mM-1 s-1 for o-aminobenzoyl-KHRFSKQ-(N-(2,4-dinitrophenyl)-ethylenediamine) (pH 8.0, 37°C); 48300 mM-1 s-1 for o-aminobenzoyl-KLGFSKQ-(N-(2,4-dinitrophenyl)-ethylenediamine) (pH 8.0, 37°C)
Localisation: extracellular
Subunits: x * 51500, SDS-PAGE; enzyme activity is resistant to treatment by pepsin, trypsin and chymotrypsin
pH optimum: 8 (or higher)
Thermal stability: 10-45 °C (stable within this range, sharp decrease in stability above)
Purification: purification from culture fluid by Resource Q column chromatography
Names used: arazyme